Organism: Escherichia coli K-12 MG1655
General function: plasma membrane

## Gene Ontology
Function: plasma membrane

Protein: Uncharacterized protein AzuC (azuC, b4663, UniProt C1P605)